Cysteine anabolism and catabolism pathways
Homeostatic impact of sulfite and hydrogen sulfide on cysteine catabolism. Joshua B Kohl, et al. Br J Pharmacol. 2019 Feb;176(4):554-570. PMC6346071, F1

Cysteine anabolism and catabolism pathways. Cysteine is either imported or generated from methionine in the transsulfuration pathway. Cysteine is the rate‐limiting substrate for GSH synthesis. Cysteine degradation proceeds via formation of CSA or H2S to sulfate and taurine or sulfate and thiosulfate respectively. Terminal products are underlined. The shapes of the enzymes involved are depicted according to the crystal structures available. CBS, 1M54; CDO, 2IC1; CSAD, 2JIS; CSE, 2NMP; PDO, 4CHL; GCL, glutamate cysteine ligase, 3LVW; GSS, GSH synthetase, 1M0T; GOT1/2, 3II0/5AX8; IMS, intermembrane space; MPST, 4JGT; SQR, 3H8L; SO, 1SOX; TST, 1RHD.

Possible Homo sapiens genes, matched automatically to the figure's text: GSS, CBS, MPST, GOT1, CSAD, GOT2, TST
